Reaction: GDP (MNXM1103285) + Undecaprenyl diphosphate galactose-rhamnose-mannose (MNXM147332) = GDP-alpha-D-mannose (MNXM1104188) + Undecaprenyl diphosphate galactose-rhamnose (MNXM147331)
Not balanced or not checked.
Compounds:
- GDP (MNXM1103285; chebi:58189), C10H12N5O11P2, charge -3, SMILES NC1=NC2=C(N=CN2[C@@H]2O[C@H](COP(=O)([O-])OP(=O)([O-])[O-])[C@@H](O)[C@H]2O)C(=O)N1
- Undecaprenyl diphosphate galactose-rhamnose-mannose (MNXM147332; biggM:udcpgrm)
- GDP-alpha-D-mannose (MNXM1104188; chebi:57527), C16H23N5O16P2, charge -2, SMILES NC1=NC2=C(N=CN2[C@@H]2O[C@H](COP(=O)([O-])OP(=O)([O-])O[C@H]3O[C@H](CO)[C@@H](O)[C@H](O)[C@@H]3O)[C@@H](O)[C@H]2O)C(=O)N1
- Undecaprenyl diphosphate galactose-rhamnose (MNXM147331; biggM:udcpgr)

The same reaction in each source database:
- BiGG: GDP C10H12N5O11P2 + H+ + Undecaprenyl diphosphate galactose-rhamnose-mannose = GDP-D-mannose + Undecaprenyl diphosphate galactose-rhamnose
- ModelSEED: GDP-mannose + Undecaprenyl diphosphate galactose-rhamnose = GDP + H+ + Undecaprenyl diphosphate galactose-rhamnose-mannose

Names: Mannosyl transferase; mannosyl transferase; UDCPMT

Source identifiers: BiGG UDCPMT, ModelSEED rxn30537
MetaNetX MNXR102186
